# O-acetyltransferase WecH (wecH, b3561, UniProt P37669)

Organism: Escherichia coli K-12 MG1655
EC: 2.3.1.-
General function: enterobacterial common antigen biosynthetic process
Specific function: Responsible for the incorporation of O-acetyl groups into the enterobacterial common antigen (ECA) trisaccharide repeat units. Catalyzes the acetylation of both cyclic ECA (ECA(CYC)) and phosphoglyceride-linked ECA (ECA(PG)).

## Gene Ontology
Function: enterobacterial common antigen biosynthetic process; integral component of membrane; O-acetyltransferase activity; plasma membrane